Organism: Rattus norvegicus
Source: CORUM 5.0

Subunits:
Gabra4
Gabrb3
Gabrd

Complex: GABA-A receptor (Gabra4, Gabrb3, Gabrd)